RHEA:43216: a 1-hexadecanoyl-2-acyl-sn-glycero-3-phosphocholine + (24S)-hydroxycholesterol = (24S)-24-hydroxycholesterol ester + 1-hexadecanoyl-sn-glycero-3-phosphocholine

Participants:
- a 1-hexadecanoyl-2-acyl-sn-glycero-3-phosphocholine [1-palmitoyl-2-acyl-sn-glycero-3-phosphocholine]: CHEBI:77369; formula C25H49NO8PR, charge 0; SMILES *C(=O)O[C@H](COC(=O)CCCCCCCCCCCCCCC)COP(=O)([O-])OCC[N+](C)(C)C
- (24S)-hydroxycholesterol [(24S)-24-hydroxycholesterol]: CHEBI:34310; formula C27H46O2, charge 0; SMILES CC(C)[C@@H](O)CC[C@@H](C)[C@H]1CC[C@H]2[C@@H]3CC=C4C[C@@H](O)CC[C@]4(C)[C@H]3CC[C@]12C
- (24S)-24-hydroxycholesterol ester: CHEBI:82869; formula C28H45O3R, charge 0; SMILES *C(=O)O[C@H]1CC[C@@]2(C)C(=CC[C@H]3[C@@H]4CC[C@H]([C@H](C)CCCC(C)(C)O)[C@@]4(C)CC[C@@H]32)C1
- 1-hexadecanoyl-sn-glycero-3-phosphocholine: CHEBI:72998; formula C24H50NO7P, charge 0; SMILES CCCCCCCCCCCCCCCC(=O)OC[C@@H](O)COP(=O)([O-])OCC[N+](C)(C)C
Reaction SMILES (left to right): *C(=O)O[C@H](COC(=O)CCCCCCCCCCCCCCC)COP(=O)([O-])OCC[N+](C)(C)C.[H][C@@]12C/C=C3/C[C@@H](O)CC[C@]3(C)[C@@]1([H])CC[C@@]1(C)[C@@]2([H])CC[C@]1([H])[C@H](C)CC[C@H](O)C(C)C>>*C(=O)O[C@H]1CC[C@@]2(C)/C(=C\C[C@@]3([H])[C@]4([H])CC[C@]([H])([C@H](C)CCCC(C)(C)O)[C@@]4(C)CC[C@@]32[H])C1.CCCCCCCCCCCCCCCC(=O)OC[C@@H](O)COP(=O)([O-])OCC[N+](C)(C)C
Status: approved, chemically balanced.

Enzymes curated in Swiss-Prot (5 proteins, 5 organisms):
- Homo sapiens (Human): LCAT, Phosphatidylcholine-sterol acyltransferase (P04180; physiological direction left-to-right; experimental; PMID:24620755)
- Mus musculus (Mouse): Lcat, Phosphatidylcholine-sterol acyltransferase (P16301; physiological direction left-to-right; by similarity)
- Oryctolagus cuniculus (Rabbit): LCAT, Phosphatidylcholine-sterol acyltransferase (P53761; physiological direction left-to-right; by similarity)
- Rattus norvegicus (Rat): Lcat, Phosphatidylcholine-sterol acyltransferase (P18424; physiological direction left-to-right; by similarity)
- Sus scrofa (Pig): LCAT, Phosphatidylcholine-sterol acyltransferase (P30930; physiological direction left-to-right; by similarity)

Literature: PMID:24620755
